3-oxo monocarboxylic acid (Homo sapiens): relations recorded in HumanCyc
The pairs below are inferred automatically from reactions and complexes. Any citations are for those, not for the pair itself.

3-oxo monocarboxylic acid is used to produce 3-oxo-fatty acyl-CoA; methyl ketone; succinate(2-).
3-oxo monocarboxylic acid reacts with succinyl-CoA(5-).